A compound

Properties:
- Formula: C68H129N2O20P
- Exact mass: 1324.8876
- Mol weight: 1325.73

Reactions:
- UDP-2,3-bis(3-hydroxytetradecanoyl)glucosamine + Lipid X <=> UDP + this compound (R04606, EC 2.4.1.182)
- ATP + this compound <=> ADP + 2,3,2'3'-Tetrakis(3-hydroxytetradecanoyl)-D-glucosaminyl-1,6-beta-D-glucosamine 1,4'-bisphosphate (R04657, EC 2.7.1.130)

Pathways:
- Lipopolysaccharide biosynthesis (map00540)
- Metabolic pathways (map01100)

Modules:
- KDO2-lipid A biosynthesis, Raetz pathway, LpxL-LpxM type (M00060)

Classification:
- Lipids > SL  Saccharolipids > SL01 Acylaminosugars > SL0104 Tetraacylaminosugars

Name of this compound: Lipid A disaccharide
KEGG compound C04932
Also called: Tetraacyldisaccharide 1-phosphate; [2-N,3-O-Bis(3-hydroxytetradecanoyl)-beta-D-glucosaminyl]-(1->6)-[2-N,3-O-bis(3-hydroxytetradecanoyl)-alpha-D-glucosaminyl phosphate]; 2,3-Bis[(3R)-3-hydroxytetradecanoyl]-beta-D-glucosaminyl-(1->6)-2,3-bis[(3R)-3-hydroxytetradecanoyl]-alpha-D-glucosaminyl 1-phosphate

Cross-references:
- PubChem: 7476
- ChEBI: 18380
- LIPIDMAPS: LMSL01040002
- J-GLOBAL: J2.754.547E
